cyclosporin A
Type: chemical
Organism: Homo sapiens
Identifier: CHEBI:4031

Targets:
cyclosporin A (chemical) up-regulates TTN (indirect). PMID 17636278
cyclosporin A (chemical) down-regulates Calcineurin (complex) by chemical inhibition. PMID 15276472, PMID 15829723
cyclosporin A (chemical) down-regulates PP2B (protein family) by chemical inhibition. PMID 15276472
cyclosporin A (chemical) down-regulates PPP3CA by chemical inhibition. PMID 15276472
cyclosporin A (chemical) down-regulates PPP3CB by chemical inhibition. PMID 15276472
cyclosporin A (chemical) down-regulates PPP3CC by chemical inhibition. PMID 15276472